# GDE1, glycerophosphodiester phosphodiesterase 1 (Macaca mulatta)

Lipid-related gene in the LIPID MAPS Proteome Database (LMP014136). Gene ID 694849. UniProt F6XK04.

Alternate names: glycerophosphodiester phosphodiesterase 1;
Map Location: chromosome:20
GO function: glycerophosphodiester phosphodiesterase activity (IEA)
GO process: glycerol metabolic process (IEA); lipid metabolic process (IEA)
Domains: Glycerophosphoryl diester phosphodiesterase; PLC-like phosphodiesterase, TIM beta/alpha-barrel domain